A KEGG organism pathway
Organism: Homo sapiens (human) (Eukaryotes > Animals > Mammals > Primates)

[Reactions]
* D-Glucose => D-Glucose 6-phosphate. ATP + D-Glucose <=> ADP + D-Glucose 6-phosphate (R00299, EC 2.7.1.1, 2.7.1.2). Catalysed by hexokinase: HK1 (3098), HK2 (3099), HK3 (3101), HKDC1 (80201); glucokinase: GCK (2645).

[Compounds on the reference map, across all species]
L-Glutamate; UDP-glucose; D-Glucose; UDP-N-acetyl-alpha-D-glucosamine; D-Glucose 6-phosphate; Acyl-carrier protein; Tobramycin; Kanamycin B; Paromomycin; Gentamicin C1a; Neamine; Apramycin; Neomycin B; Paromamine; Ribostamycin; Kanamycin A; Kanamycin C; Gentamicin A; Gentamicin C2; 2-Deoxystreptamine; Gentamicin C1; UDP-3-ketoglucose; UDP-kanosamine; Neomycin C; 2-Deoxy-scyllo-inosose; 2-Deoxy-scyllo-inosamine; 3-Amino-2,3-dideoxy-scyllo-inosose; 2'-N-Acetylparomamine; 6'-Dehydro-6'-oxoparomamine; Xylostasin; Butirosin A; Butirosin B; 2'''-N-Acetyl-6'''-deamino-6'''-hydroxyneomycin C; 6'''-Deamino-6'''-hydroxyneomycin C; 6'''-Deamino-6'''-oxoneomycin C; Gentamicin A2; Gentamicin X2; Antibiotic G-418; Antibiotic JI-20A; Antibiotic JI-20B; Gentamicin C2b; Lividomycin A; Paromomycin II; Oxyapramycin; Nebramycin factor 4; Nebramycin 5'; 5-Ribosylparomamine; Lividomycin B; 5''-Phosphoribostamycin; gamma-L-Glutamyl-butirosin B; gamma-L-Glutamyl-[acp]; 4-Aminobutyryl-[acp]; 4-(gamma-L-Glutamylamino)butanoyl-[acp]; 4-(gamma-L-Glutamylamino)-(2S)-2-hydroxybutanoyl-[acp]; 2'-Deamino-2'-hydroxyneamine; 2'-Deamino-2'-hydroxy-6'-dehydroparomamine; 2'-Deamino-2'-hydroxyparomamine; 2'-Dehydrokanamycin A; Kanamycin X; 6''-O-Carbamoylkanamycin A; 3''-Oxoribostamycin; 6'-Oxokanamycin X; 6'-Oxokanamycin C; Kanamycin D; 3''-Deamino-3''-hydroxykanamycin B; Lividamine; 6'-Oxolividamine; 4'-Oxolividamine; 4'-Oxonebramine; Nebramine; 5''-Phosphoribosylparomamine; 2'''-N-Acetyl-6'''-deamino-6'''-hydroxyparomomycin II; 6'''-Deamino-6'''-hydroxyparomomycin II; 6'''-Deamino-6'''-oxoparomomycin II; 5'''-epi-Lividomycin B; 3''-Oxogentamicin A2; 3''-Amino-3''-deoxygentamicin A2; 6'-Oxogentamicin X2; 6'-Oxo-G418; Antibiotic JI-20Ba; Gentamicin C2a

The pathway described above: Neomycin, kanamycin and gentamicin biosynthesis - Homo sapiens (human)
KEGG pathway hsa00524
Class: Metabolism > Biosynthesis of other secondary metabolites

[Drugs]
* Tobramycin (JP18/USP); Apramycin (USAN/INN); Framycetin (INN); Paromomycin (INN); Bekanamycin (INN); Micronomicin (DCF); Ribostamycin (INN)

[Related pathways]
* Amino sugar and nucleotide sugar metabolism

[References]
* Kudo F and Eguchi T. Biosynthetic enzymes for the aminoglycosides butirosin and neomycin. Methods Enzymol 459:493-519 (2009) doi:10.1016/S0076-6879(09)04620-5
* Kudo F and Eguchi T. Biosynthetic genes for aminoglycoside antibiotics. J Antibiot (Tokyo) 62:471-81 (2009) doi:10.1038/ja.2009.76
* Nango E et al. Structure of 2-deoxy-scyllo-inosose synthase, a key enzyme in the biosynthesis of 2-deoxystreptamine-containing aminoglycoside antibiotics, in complex with a mechanism-based inhibitor and NAD+. Proteins 70:517-27 (2008) doi:10.1002/prot.21526
* Yokoyama K et al. Stereochemical recognition of doubly functional aminotransferase in 2-deoxystreptamine biosynthesis. J Am Chem Soc 127:5869-74 (2005) doi:10.1021/ja0445948
* Tamegai H et al. Identification of L-glutamine: 2-deoxy-scyllo-inosose aminotransferase required for the biosynthesis of butirosin in Bacillus circulans. J Antibiot (Tokyo) 55:707-14 (2002) doi:10.7164/antibiotics.55.707
* Kudo F et al. Biosynthesis of 2-deoxystreptamine by three crucial enzymes in Streptomyces fradiae NBRC 12773. J Antibiot (Tokyo) 58:766-74 (2005) doi:10.1038/ja.2005.104
* Yokoyama K et al. Mechanistic study on the reaction of a radical SAM dehydrogenase BtrN by electron paramagnetic resonance spectroscopy. Biochemistry 47:8950-60 (2008) doi:10.1021/bi800509x
* Yokoyama K et al. Characterization and mechanistic study of a radical SAM dehydrogenase in the biosynthesis of butirosin. J Am Chem Soc 129:15147-55 (2007) doi:10.1021/ja072481t
* Yokoyama K et al. Involvement of two distinct N-acetylglucosaminyltransferases and a dual-function deacetylase in neomycin biosynthesis. Chembiochem 9:865-9 (2008) doi:10.1002/cbic.200700717
* Fan Q et al. The neomycin biosynthetic gene cluster of Streptomyces fradiae NCIMB 8233: genetic and biochemical evidence for the roles of two glycosyltransferases and a deacetylase. Org Biomol Chem 6:3306-14 (2008) doi:10.1039/b808734b
* Truman AW et al. Characterization of the enzyme BtrD from Bacillus circulans and revision of its functional assignment in the biosynthesis of butirosin. Angew Chem Int Ed Engl 46:1462-4 (2007) doi:10.1002/anie.200604194
* Kudo F et al. Unique O-ribosylation in the biosynthesis of butirosin. Bioorg Med Chem 15:4360-8 (2007) doi:10.1016/j.bmc.2007.04.040
* Yukita T et al. Biosynthesis of (2R)-4-amino-2-hydroxybutyric acid, unique and biologically significant substituent in butirosins. J Antibiot (Tokyo) 56:497-500 (2003) doi:10.7164/antibiotics.56.497
* Li Y et al. Biosynthesis of the unique amino acid side chain of butirosin: possible protective-group chemistry in an acyl carrier protein-mediated pathway. Chem Biol 12:665-75 (2005) doi:10.1016/j.chembiol.2005.04.010
* Llewellyn NM et al. Biosynthesis of butirosin: transfer and deprotection of the unique amino acid side chain. Chem Biol 14:379-86 (2007) doi:10.1016/j.chembiol.2007.02.005
* Llewellyn NM and Spencer JB. Chemoenzymatic acylation of aminoglycoside antibiotics. Chem Commun (Camb) 3786-8 (2008) doi:10.1039/b802248h
* Nepal KK et al. Heterologous production of paromamine in Streptomyces lividans TK24 using kanamycin biosynthetic genes from Streptomyces kanamyceticus ATCC12853. Mol Cells 27:601-8 (2009) doi:10.1007/s10059-009-0080-5
* Park JW et al. Discovery of parallel pathways of kanamycin biosynthesis allows antibiotic manipulation. Nat Chem Biol 7:843-52 (2011) doi:10.1038/nchembio.671
* Arya DP (ed). Aminoglycoside antibiotics: From chemical biology to drug discovery Wiley-Interscience (2007)
* Park SR et al. 2-Deoxystreptamine-containing aminoglycoside antibiotics: recent advances in the characterization and manipulation of their biosynthetic pathways. Nat Prod Rep 30:11-20 (2013) doi:10.1039/c2np20092a
* Llewellyn NM and Spencer JB. Biosynthesis of 2-deoxystreptamine-containing aminoglycoside antibiotics. Nat Prod Rep 23:864-74 (2006) doi:10.1039/b604709m
* Kudo F and Eguchi T. Aminoglycoside Antibiotics: New Insights into the Biosynthetic Machinery of Old Drugs. Chem Rec 16:4-18 (2016) doi:10.1002/tcr.201500210
* Takeishi R et al. Epimerization at C-3'' in butirosin biosynthesis by an NAD(+) -dependent dehydrogenase BtrE and an NADPH-dependent reductase BtrF. Chembiochem 16:487-95 (2015) doi:10.1002/cbic.201402612
* Lv M et al. Characterization of a C3 Deoxygenation Pathway Reveals a Key Branch Point in Aminoglycoside Biosynthesis. J Am Chem Soc 138:6427-35 (2016) doi:10.1021/jacs.6b02221
* Clausnitzer D et al. The oxidoreductases LivQ and NeoQ are responsible for the different 6'-modifications in the aminoglycosides lividomycin and neomycin. J Appl Microbiol 111:642-51 (2011) doi:10.1111/j.1365-2672.2011.05082.x
* Park JW et al. Genetic dissection of the biosynthetic route to gentamicin A2 by heterologous expression of its minimal gene set. Proc Natl Acad Sci U S A 105:8399-404 (2008) doi:10.1073/pnas.0803164105
* Huang C et al. Delineating the biosynthesis of gentamicin x2, the common precursor of the gentamicin C antibiotic complex. Chem Biol 22:251-61 (2015) doi:10.1016/j.chembiol.2014.12.012
* Guo J et al. Specificity and promiscuity at the branch point in gentamicin biosynthesis. Chem Biol 21:608-18 (2014) doi:10.1016/j.chembiol.2014.03.005
* Gu Y et al. Biosynthesis of Epimers C2 and C2a in the Gentamicin C Complex. Chembiochem 16:1933-1942 (2015) doi:10.1002/cbic.201500258
* Kim HJ et al. GenK-catalyzed C-6' methylation in the biosynthesis of gentamicin: isolation and characterization of a cobalamin-dependent radical SAM enzyme. J Am Chem Soc 135:8093-6 (2013) doi:10.1021/ja312641f
